One subsystem of iAM_Pc455, a genome-scale metabolic model of Plasmodium cynomolgi strain B: 5 reactions and 2 genes.
The model file names no subsystems; reactions are grouped by the subsystem or pathway that their identifiers have in BiGG, VMH, KEGG or MetaCyc, so a group may be only a fragment of its pathway.

1. Dicarboxylate/tricarboxylate carrier (oaa:cit), mitochondrial
   Citrate [mitochondria] + Oxaloacetate [cytosol] ⇌ Citrate [cytosol] + Oxaloacetate [mitochondria]
   Genes: PCYB_144950
   MetaNetX MNXR102096

2. Dicarboxylate/tricarboxylate carrier (akg:cit), mitochondrial
   2-Oxoglutarate [cytosol] + Citrate [mitochondria] ⇌ 2-Oxoglutarate [mitochondria] + Citrate [cytosol]
   Genes: PCYB_051730 or PCYB_144950
   MetaNetX MNXR95654

3. Dicarboxylate/tricarboxylate carrier (oaa:akg), mitochondrial
   2-Oxoglutarate [mitochondria] + Oxaloacetate [cytosol] ⇌ 2-Oxoglutarate [cytosol] + Oxaloacetate [mitochondria]
   Genes: PCYB_051730
   MetaNetX MNXR102095

4. FAD transport by free diffusion, mitochondria
   FAD [cytosol] ⇌ FAD [mitochondria]
   MetaNetX MNXR99217

5. FADH2 transport, mitochondria
   FADH2 [cytosol] ⇌ FADH2 [mitochondria]
   MetaNetX MNXR99212

Subsystem: Transport, mitochondria